Gjb5 (MGI:MGI:95723)
GO-CAM causal activity model. Organism: Mus musculus.

Annotated activities:
- Gjb5 acts causally upstream of or within trophoblast giant cell differentiation [mutant phenotype: PMID 24866916]
- Gjb5 acts causally upstream of or within labyrinthine layer morphogenesis [mutant phenotype: PMID 17961533]
- Gjb5 acts causally upstream of or within spongiotrophoblast differentiation (occurs in extraembryonic component) [mutant phenotype: PMID 17961533]